Reaction: alpha-D-ribose 1-methylphosphonate 5-triphosphate + adenine = methylphosphonate + ATP
Mass and charge balanced.
Compounds:
- alpha-D-ribose 1-methylphosphonate 5-triphosphate (MNXM13284; chebi:68823), C6H11O16P4, charge -5, SMILES CP(=O)([O-])O[C@H]1O[C@H](COP(=O)([O-])OP(=O)([O-])OP(=O)([O-])[O-])[C@@H](O)[C@H]1O
- adenine (MNXM168; chebi:16708), C5H5N5, charge 0, SMILES NC1=C2N=CNC2=NC=N1
- methylphosphonate (MNXM19346; chebi:68684), CH4O3P, charge -1, SMILES [H]OP(=O)([O-])C([H])([H])[H]
- ATP (MNXM3; chebi:30616), C10H12N5O13P3, charge -4, SMILES NC1=NC=NC2=C1N=CN2[C@@H]1O[C@H](COP(=O)([O-])OP(=O)([O-])OP(=O)([O-])[O-])[C@@H](O)[C@H]1O

The same reaction in each source database:
- KEGG: ATP + Methylphosphonate <=> alpha-D-Ribose 1-methylphosphonate 5-triphosphate + Adenine
- MetaCyc: methylphosphonate + ATP => alpha-D-ribose-1-methylphosphonate-5-triphosphate + adenine
- Rhea: methylphosphonate + ATP = alpha-D-ribose 1-methylphosphonate 5-triphosphate + adenine
- SABIO-RK: ATP + Methylphosphonate = Adenine + alpha-D-Ribose 1-methylphosphonate 5-triphosphate
- ModelSEED: ATP + MePn = Adenine + RPnTP

Names: ATP:methylphosphonate 5-triphosphoribosyltransferase; RXN0-6732.c; alpha-D-ribose 1-methylphosphonate 5-triphosphate synthase
EC numbers: 2.7.8.37 (alpha-D-ribose 1-methylphosphonate 5-triphosphate synthase)
Source identifiers: KEGG R10185, MetaCyc RXN0-6732, Rhea 34679, SABIO-RK 15581, ModelSEED rxn26456
MetaNetX MNXR113550
